Organism: Homo sapiens
Source: CollecTRI2
Regulator class: transcription cofactor
Content: signed links from curated resources and from text mining of abstracts (ExTRI2); counts in brackets are statements of an increase or a decrease

Activated targets (13):
- BMI1 (BMI1 proto-oncogene, polycomb ring finger): ExTRI2; PMID 35842772
- TGFB1 (transforming growth factor beta 1): ExTRI2 (2 up, 0 down); PMID 37039151, 34968577, 30993080
- CDC6 (cell division cycle 6): ExTRI2 (3 up, 0 down); PMID 29326163, 32160773
- TXLNA (taxilin alpha): ExTRI2; PMID 32840323
- FN1 (fibronectin 1): ExTRI2 (2 up, 0 down); PMID 34968577, 36103378
- IL33 (interleukin 33): ExTRI2 (5 up, 0 down); PMID 31043075, 32160773
- AKT1 (AKT serine/threonine kinase 1): ExTRI2; PMID 35842772
- KDM2B (lysine demethylase 2B): ExTRI2; PMID 35842772
- ACTA1 (actin alpha 1, skeletal muscle): ExTRI2 (2 up, 0 down); PMID 36103378
- MAPK1 (mitogen-activated protein kinase 1): ExTRI2; PMID 34968577
- NLRP3 (NLR family pyrin domain containing 3): ExTRI2 (3 up, 0 down); PMID 37311356
- WDR5 (WD repeat domain 5): ExTRI2; PMID 35842772
- EZH2 (enhancer of zeste 2 polycomb repressive complex 2 subunit): ExTRI2; PMID 35842772

Repressed targets (6):
- GATA6 (GATA binding protein 6): ExTRI2 (0 up, 2 down); PMID 35842772, 16199866
- E2F1 (E2F transcription factor 1): ExTRI2 (1 up, 1 down); PMID 32160773
- MRLN (myoregulin): ExTRI2; PMID 31666122
- SMAD1 (SMAD family member 1): ExTRI2; PMID 31501411
- NFATC1 (nuclear factor of activated T cells 1): ExTRI2 (1 up, 1 down); PMID 32160773
- GLI2 (GLI family zinc finger 2): ExTRI2; PMID 34232945

Targets with no sign in the literature, given a positive sign by the database's default rules (4):
- SHH (sonic hedgehog signaling molecule): ExTRI2; PMID 30993080
- WNT3A (Wnt family member 3A): ExTRI2; PMID 30993080
- APCDD1 (APC down-regulated 1): ExTRI2; PMID 30993080
- WNT1 (Wnt family member 1): ExTRI2; PMID 30993080

Regulator: LMCD1 (LIM and cysteine rich domains 1)
